Protein glycosylation in Bubalus bubalis (Domestic water buffalo)

Class: Protein modification

Member: Beta-1,3-galactosyl-O-glycosyl-glycoprotein beta-1,6-N-acetylglucosaminyltransferase 3, gene GCNT3, UniProt Q1M0V6, EC 2.4.1.102, 2.4.1.148, 2.4.1.150
  a 3-O-[beta-D-galactosyl-(1->3)-N-acetyl-alpha-D-galactosaminyl]-L-seryl-[protein] + UDP-N-acetyl-alpha-D-glucosamine = 3-O-{beta-D-galactosyl-(1->3)-[N-acetyl-beta-D-glucosaminyl-(1->6)]-N-acetyl-alpha-D-galactosaminyl}-L-seryl-[protein] + UDP + H(+) [RHEA:56212]
  a 3-O-[beta-D-galactosyl-(1->3)-N-acetyl-alpha-D-galactosaminyl]-L-threonyl-[protein] + UDP-N-acetyl-alpha-D-glucosamine = a 3-O-{beta-D-galactosyl-(1->3)-[N-acetyl-beta-D-glucosaminyl-(1->6)]-N-acetyl-alpha-D-galactosaminyl}-L-threonyl-[protein] + UDP + H(+) [RHEA:56216]
  a beta-D-Gal-(1->4)-beta-D-GlcNAc-(1->3)-beta-D-Gal-(1->4)-beta-D-GlcNAc derivative + UDP-N-acetyl-alpha-D-glucosamine = a beta-D-Gal-(1->4)-beta-D-GlcNAc-(1->3)-[beta-D-GlcNAc-(1->6)]-beta-D-Gal-(1->4)-N-acetyl-beta-D-GlcNAc derivative + UDP + H(+) [RHEA:54820]
  3-O-[N-acetyl-beta-D-glucosaminyl-(1->3)-N-acetyl-alpha-D-galactosaminyl]-L-seryl-[protein] + UDP-N-acetyl-alpha-D-glucosamine = 3-O-[N-acetyl-beta-D-glucosaminyl-(1->3)-[N-acetyl-beta-D-glucosaminyl-(1->6)]-N-acetyl-alpha-D-galactosaminyl]-L-seryl-[protein] + UDP + H(+) [RHEA:56188]
  a 3-O-[N-acetyl-beta-D-glucosaminyl-(1->3)-N-acetyl-alpha-D-galactosaminyl]-L-threonyl-[protein] + UDP-N-acetyl-alpha-D-glucosamine = 3-O-[N-acetyl-beta-D-glucosaminyl-(1->3)-[N-acetyl-beta-D-glucosaminyl-(1->6)]-N-acetyl-alpha-D-galactosaminyl]-L-threonyl-[protein] + UDP + H(+) [RHEA:56192]
  Location: Golgi apparatus membrane; Single-pass type II membrane protein
